Reactions recorded in ECMDB (Escherichia coli K-12 MG1655)

2 DG(14:0/12:0(3-OH)/0:0) + Cytidine triphosphate + Hydrogen ion => 2 CDP-DG(14:0/12:0(3-OH)) + Pyrophosphate (PW_R005459)
DG(14:0/14:0(3-OH)/0:0) + Cytidine triphosphate + Hydrogen ion => CDP-DG(14:0/14:0(3-OH)) + Pyrophosphate (PW_R005463)
2 DG(15:0/10:0(3-OH)/0:0) + Cytidine triphosphate + Hydrogen ion => 2 CDP-DG(15:0/10:0(3-OH)) + Pyrophosphate (PW_R005467)
2 DG(15:0/12:0(3-OH)/0:0) + Cytidine triphosphate + Hydrogen ion => 2 CDP-DG(15:0/12:0(3-OH)) + Pyrophosphate (PW_R005471)
DG(15:0/14:0(3-OH)/0:0) + Cytidine triphosphate + Hydrogen ion => Pyrophosphate + CDP-DG(15:0/14:0(3-OH)) (PW_R005475)
2 DG(15:0cyclo/10:0(3-OH)/0:0) + Cytidine triphosphate + Hydrogen ion => 2 CDP-DG(15:0cyclo/10:0(3-OH)) + Pyrophosphate (PW_R005479)
2 DG(16:0/10:0(3-OH)/0:0) + Cytidine triphosphate + Hydrogen ion => 2 CDP-DG(16:0/10:0(3-OH)) + Pyrophosphate (PW_R005483)
2 DG(16:0/14:0(3-OH)/0:0) + Cytidine triphosphate + Hydrogen ion => 2 CDP-DG(16:0/14:0(3-OH)) + Pyrophosphate (PW_R005487)
2 DG(16:1(9Z)/14:0(3-OH)/0:0) + Cytidine triphosphate + Hydrogen ion => 2 CDP-DG(16:1(9Z)/14:0(3-OH)) + Pyrophosphate (PW_R005498)
2 DG(16:1(9Z)/17:0cycw7c/0:0) + Cytidine triphosphate + Hydrogen ion => 2 CDP-DG(16:1(9Z)/17:0cycw7c) + Pyrophosphate (PW_R005506)
Adenosine triphosphate + Dephospho-CoA => 2'-(5-Triphosphoribosyl)-3'-dephospho-CoA + Adenine (PMID 22102590, 21988831)
DG(16:1(9Z)/0:0/19:0) + Cytidine triphosphate + Hydrogen ion => CDP-DG(16:1(9Z)/19:0) + Pyrophosphate (PW_R005511)
DG(17:0/16:1(9Z)/0:0) + Cytidine triphosphate + Hydrogen ion => CDP-DG(17:0/16:1(9Z)) + Pyrophosphate (PW_R005519)
2 DG(17:0cycw7c/10:0(3-OH)/0:0) + Cytidine triphosphate + Hydrogen ion => 2 CDP-DG(17:0cycw7c/10:0(3-OH)) + Pyrophosphate (PW_R005526)
DG(17:0cycw7c/10:0/0:0) + Cytidine triphosphate + Hydrogen ion => CDP-DG(17:0cycw7c/10:0) + Pyrophosphate (PW_R005534)
2 DG(17:0cycw7c/12:0(3-OH)/0:0) + Cytidine triphosphate + Hydrogen ion => 2 CDP-DG(17:0cycw7c/12:0(3-OH)) + Pyrophosphate (PW_R005536)
CDP-1,2-ditetradecanoylglycerol + L-Serine => PS(14:0/14:0) + Cytidine monophosphate + Hydrogen ion (PW_R005312)
CDP-DG(10:0/17:0cycw7c) + L-Serine => PS(10:0/17:0cycw7c) + Cytidine monophosphate + Hydrogen ion (PW_R005332)
CDP-DG(12:0(3-OH)/12:0(3-OH)) + L-Serine => PS(12:0(3-OH)/12:0(3-OH)) + Cytidine monophosphate + Hydrogen ion (PW_R005348)
CDP-DG(12:0(3-OH)/12:0) + L-Serine => PS(12:0(3-OH)/12:0) + Cytidine monophosphate + Hydrogen ion (PW_R005358)
CDP-DG(12:0(3-OH)/17:0cycw7c) + L-Serine => PS(12:0(3-OH)/17:0cycw7c) + Cytidine monophosphate + Hydrogen ion (PW_R005384)
core oligosaccharide lipid A + Hydrogen ion + Palmitic acid => Water + hepta-acylated core oligosaccharide lipid A (E. coli) (PMID 21988831)
CDP-DG(12:0/12:0(3-OH)) + L-Serine => PS(12:0/12:0(3-OH)) + Cytidine monophosphate + Hydrogen ion (PW_R005405)
CDP-DG(12:0/17:0cycw7c) + L-Serine => PS(12:0/17:0cycw7c) + Cytidine monophosphate + Hydrogen ion (PW_R005418)
CDP-DG(14:0(3-OH)/14:0(3-OH)) + L-Serine => PS(14:0(3-OH)/14:0(3-OH)) + Cytidine monophosphate + Hydrogen ion (PW_R005434)
CDP-DG(14:0(3-OH)/14:0) + L-Serine => PS(14:0(3-OH)/14:0) + Cytidine monophosphate + Hydrogen ion (PW_R005438)
CDP-DG(14:0(3-OH)/16:0) + L-Serine => PS(14:0(3-OH)/16:0) + Cytidine monophosphate + Hydrogen ion (PW_R005443)
CDP-DG(14:0(3-OH)/16:1(9Z)) + L-Serine => PS(14:0(3-OH)/16:1(9Z)) + Cytidine monophosphate + Hydrogen ion (PW_R005450)
CDP-DG(14:0/14:0(3-OH)) + L-Serine => PS(14:0/14:0(3-OH)) + Cytidine monophosphate + Hydrogen ion (PW_R005464)
CDP-DG(15:0/14:0(3-OH)) + L-Serine => PS(15:0/14:0(3-OH)) + Cytidine monophosphate + Hydrogen ion (PW_R005476)
CDP-DG(16:0/12:0) + L-Serine => PS(16:0/12:0) + Cytidine monophosphate + Hydrogen ion (PW_R005493)
CDP-DG(16:1(9Z)/14:0(3-OH)) + L-Serine => PS(16:1(9Z)/14:0(3-OH)) + Cytidine monophosphate + Hydrogen ion (PW_R005499)
Hydrogen ion + Palmitic acid + KDO2-Lipid A => Water + Hepta-acylated KDO2-lipid A (PMID 21988831)
CDP-DG(16:1(9Z)/19:0) + L-Serine => PS(16:1(9Z)/19:0) + Cytidine monophosphate + Hydrogen ion (PW_R005513)
CDP-DG(17:0/16:1(9Z)) + L-Serine => PS(17:0/16:1(9Z)) + Cytidine monophosphate + Hydrogen ion (PW_R005521)
CDP-DG(17:0cycw7c/10:0(3-OH)) + L-Serine => PS(17:0cycw7c/10:0(3-OH)) + Cytidine monophosphate + Hydrogen ion (PW_R005529)
PS(10:0/17:0cycw7c) + Hydrogen ion => PE(10:0/17:0cycw7c) + Carbon dioxide (PW_R005333)
PS(12:0(3-OH)/12:0(3-OH)) + Hydrogen ion => PE(12:0(3-OH)/12:0(3-OH)) + Carbon dioxide (PW_R005349)
PS(12:0(3-OH)/12:0) + Hydrogen ion => PE(12:0(3-OH)/12:0) + Carbon dioxide (PW_R005359)
PS(12:0(3-OH)/17:0cycw7c) + Hydrogen ion => PE(12:0(3-OH)/17:0cycw7c) + Carbon dioxide (PW_R005385)
PS(12:0/12:0(3-OH)) + Hydrogen ion => PE(12:0/12:0(3-OH)) + Carbon dioxide (PW_R005407)
PS(12:0/17:0cycw7c) + Hydrogen ion => PE(12:0/17:0cycw7c) + Carbon dioxide (PW_R005419)
PS(14:0(3-OH)/14:0(3-OH)) + Hydrogen ion => PE(14:0(3-OH)/14:0(3-OH)) + Carbon dioxide (PW_R005435)
[4Fe-4S] iron-sulfur cluster + 2 S-Adenosylmethionine + Hydrogen ion + NAD + octanoate (protein bound) => [2Fe-2S] iron-sulfur cluster + 2 5'-Deoxyadenosine + 2 Iron + lipoate (protein bound) + 2 L-Methionine + NADH (PMID 21988831)
PS(14:0(3-OH)/14:0) + Hydrogen ion => PE(14:0(3-OH)/14:0) + Carbon dioxide (PW_R005439)
PS(14:0(3-OH)/16:1(9Z)) + Hydrogen ion => PE(14:0(3-OH)/16:1(9Z)) + Carbon dioxide (PW_R005451)
PS(14:0/14:0(3-OH)) + Hydrogen ion => PE(14:0/14:0(3-OH)) + Carbon dioxide (PW_R005465)
PS(15:0/14:0(3-OH)) + Hydrogen ion => PE(15:0/14:0(3-OH)) + Carbon dioxide (PW_R005477)
PS(16:0/12:0) + Hydrogen ion => PE(16:0/12:0) + Carbon dioxide (PW_R005491)
PS(16:1(9Z)/10:0) + Hydrogen ion => PE(16:1(9Z)/10:0) + Carbon dioxide (PW_R005494)
PS(16:1(9Z)/12:0) + Hydrogen ion => PE(16:1(9Z)/12:0) + Carbon dioxide (PW_R005496)
PS(16:1(9Z)/14:0(3-OH)) + Hydrogen ion => PE(16:1(9Z)/14:0(3-OH)) + Carbon dioxide (PW_R005500)
Hydrogen ion + Octanoyl-ACP (n-C8:0ACP) => acyl carrier protein + octanoate (protein bound) (PMID 21988831)
PS(16:1(9Z)/19:0) + Hydrogen ion => PE(16:1(9Z)/19:0) + Carbon dioxide (PW_R005514)
PS(17:0/16:1(9Z)) + Hydrogen ion => PE(17:0/16:1(9Z)) + Carbon dioxide (PW_R005522)
PS(17:0cycw7c/10:0(3-OH)) + Hydrogen ion => PE(17:0cycw7c/10:0(3-OH)) + Carbon dioxide (PW_R005530)
PS(12:0/12:0) + Hydrogen ion => PE(12:0/12:0) + Carbon dioxide (PW_R005539)
2 CDP-DG(10:0(3-OH)/10:0) + Glycerol 3-phosphate => 2 PGP(10:0(3-OH)/10:0) + Cytidine monophosphate + Hydrogen ion (PW_R005282)
2 CDP-DG(10:0(3-OH)/12:0(3-OH)) + Glycerol 3-phosphate => 2 PGP(10:0(3-OH)/12:0(3-OH)) + Cytidine monophosphate + Hydrogen ion (PW_R005286)
2 CDP-DG(10:0(3-OH)/12:0) + Glycerol 3-phosphate => 2 PGP(10:0(3-OH)/12:0) + Cytidine monophosphate + Hydrogen ion (PW_R005290)